Metabolic pathway scheme summarizing changes in carbon, energy and photosynthesis metabolic pathways during tomato fruit ripening
Changes in the microsomal proteome of tomato fruit during ripening. Daniela Pontiggia, et al. Sci Rep. 2019;9:14350. PMC6778153, Figure 6

Metabolic pathway scheme summarizing changes in carbon, energy and photosynthesis metabolic pathways during tomato fruit ripening. The colors indicate differential or invariant proteins based on the proteomic data. The broken arrows indicate multiple steps between the two compounds. AB-GADPH, Glyceraldehyde 3-phosphate dehydrogenase; GADPH2, NADP-dependent glyceraldehyde-3-phosphate dehydrogenase isoform; ACLB1, ACLB2, ATP citrate lyase a-subunit; CS, Citrate synthase; ENO1, ENO2, ENO3, Enolase; FBA2, FBA3, Fructose-bisphosphate aldolase; FRK2, FRK3, Fructokinase; GPI1, GPI2, Glucose-6-phosphate isomerase; MDH, malate dehydrogenase; PEPC1, PEPC2, PEPC3 phosphoenolpyruvate carboxylase; PEPCK2, phosphoenolpyruvate carboxykinase; PGM, Phosphoglucomutase; PK, pyruvate kinase; TPI, Triosephosphate isomerase; Susy1, Sucrose synthase; TKL, Transketolase 1, 1,3BPG, 1,3-Bisphosphoglycerate; RuBP, Ribulose-1,5-bisphosphate; R5P, ribulose-5-phosphate; FDB Fructose-1,6-Bisphosphate; F6P fructose-1,6-bisphosphate; 2PG, 2-phosphoglycerate; PEP, phosphoenolpyruvate, DHAP, dihydroxyacetone phosphate.

Automatic matches of the figure's words to Homo sapiens gene names (unchecked): PLK3, A4GALT, ENO1, TXK, BFSP2, GIP, PIGQ, PCK2, ENO2, ENO3, PAEP
